iIS312: *Transport, Peroxisomal
Organism: Trypanosoma cruzi Dm28c
12 reactions.

1. Orn-L transport
   L Ornithine C5H13N2O2 [peroxisome/glyoxysome] <=> L Ornithine C5H13N2O2 [cytosol]

2. Arginine transport
   L-Arginine [cytosol] <=> L-Arginine [peroxisome/glyoxysome]

3. Glycerol phopshate free diffusion
   Glycerol 3-phosphate [peroxisome/glyoxysome] <=> Glycerol 3-phosphate [cytosol]

4. Gthrd transport
   Reduced glutathione [cytosol] <=> Reduced glutathione [peroxisome/glyoxysome]

5. Oxaloacetate transport, glycosomal
   Oxaloacetate [peroxisome/glyoxysome] <=> Oxaloacetate [cytosol]

6. L-asparagine transport glycosome
   L-Asparagine [cytosol] <=> L-Asparagine [peroxisome/glyoxysome]

7. Gthox transport
   Oxidized glutathione [cytosol] <=> Oxidized glutathione [peroxisome/glyoxysome]

8. L-ribulose transport glycosomal
   L-Ribulose [cytosol] <=> L-Ribulose [peroxisome/glyoxysome]

9. L-ribulose 5-phosphate transport glycosomal
   L-Ribulose 5-phosphate [cytosol] <=> L-Ribulose 5-phosphate [peroxisome/glyoxysome]

10. Hydroxymethylglutaryl-CoA reversible peroxisomal transport
   Hydroxymethylglutaryl CoA [cytosol] <=> Hydroxymethylglutaryl CoA [peroxisome/glyoxysome]

11. UDPglucose glycosome transport
   UDPglucose [cytosol] <=> UDPglucose [peroxisome/glyoxysome]

12. UDPgalactose glycosome transport
   UDPgalactose [cytosol] <=> UDPgalactose [peroxisome/glyoxysome]